Effect of the Hh signaling pathway on the regulation of proliferation and differentiation of SSCs in mammals
Role of the Hedgehog Signaling Pathway in Regulating the Behavior of Germline Stem Cells. Shiqin Li, et al. Stem Cells Int. 2017;2017:5714608. PMC5572616, Figure 1

Effect of the Hh signaling pathway on the regulation of proliferation and differentiation of SSCs in mammals. (Arrowhead in red in this figure) Hh secreted by SCs can promote the expression of various factors in SCs, which helps to maintain SSC proliferation. (Arrowhead in blue in this figure) Dhh produced by SC is crucial for LCs for maintaining the number of LCs and expression of testosterone, which is favorable for the differentiation of SSCs. LCs also produce some undefined inhibitory factors that inhibit SSC differentiation. (Arrowhead in black in this figure) as SSCs differentiate, the expression of SuFu (a negative regulator of the Hh pathway) constantly increases. It inhibits the activity of the Hh pathway, which is beneficial for the differentiation of SSCs (arrowhead in black in this figure).

Candidate Homo sapiens genes, from OCR of the figure and alias matching: MAX, SUFU, DHH, GDNF
